Nampala2013 - Liver enzyme elevation in HIV mono-infection (BioModels MODEL1812040002)

the model depicts a unique endemic equilibrium with a transcritical bifurcation when the basic reproductive number is unity.
Publication: Mathematical modeling of liver enzyme elevation in HIV mono-infection. | Nampala H, Luboobi LS, Mugisha JY, Obua C | Mathematical biosciences , 3/ 2013 , Volume 242 , Issue 1 , pages: 77-85 , PubMed ID: 23291466 | Department of Mathematics, Makerere University, Kampala, Uganda. [e-mail removed] | HIV-infected individuals are increasingly becoming susceptible to liver disease and, hence, liver-related mortality is on a rise. The presence of CD4+ in the liver and the presence of C-X-C chemokine receptor type 4 (CXCR4) on human hepatocytes provide a conducive environment for HIV invasion. In this study, a mathematical model is used to analyse the dynamics of HIV in the liver with the aim of investigating the existence of liver enzyme elevation in HIV mono-infected individuals. In the presence of HIV-specific cytotoxic T-lymphocytes, the model depicts a unique endemic equilibrium with a transcritical bifurcation when the basic reproductive number is unity. Results of the study show that the level of liver enzyme alanine aminotransferase (ALT) increases with increase in the rate of hepatocytes production. Numerical simulations reveal significant elevation of alanine aminotransferase with increase in viral load. The findings presuppose that while liver damage in HIV infection has mostly been associated with HIV/HBV coinfection and use of antiretroviral therapy (ART), it is possible to have liver damage solely with HIV infection.

Format: SBML (L2V4)

Annotations: hasProperty (1 statement); Mathematical Modelling Ontology Ordinary differential equation model